slc4a2b (ZFIN:ZDB-GENE-030429-14)
Organism: Danio rerio
Type: Gene Ontology causal activity model

Annotated activities:
- slc4a2b has chloride:bicarbonate antiporter activity [direct assay: PMID 18046018]
- slc4a2b acts causally upstream of or within monoatomic anion transport [direct assay: PMID 18046018]